PRSS16 (Homo sapiens): relations recorded in Comparative Toxicogenomics Database
This database curates links between chemicals and genes. Its gene-to-gene pairs are inferred by rule, often only because both genes are linked to the same chemical, so the cited papers may not show a direct effect.

PRSS16 has its expression controlled by NOG [PMID 27188386]; TGFB1 [PMID 30165855].
PRSS16 is affected by 17beta-estradiol [PMID 30165855, 31614463]; N(alpha)-methyl-L-tryptophan [PMID 31054353]; bisphenol A [PMID 31601247]; crocidolite asbestos [PMID 25351596]; dorsomorphin [PMID 27188386]; entinostat [PMID 27188386]; methylmercury chloride [PMID 28001369]; silicon dioxide [PMID 25895662]; sodium arsenite [PMID 28595984, 34032870]; testosterone [PMID 33359661]; tunicamycin [PMID 29453283]; valproic acid [PMID 21427059, 23179753, 24383497, 26272509, 27188386, 28001369].